Reaction: sucrose (MNXM1104180) + phosphate (MNXM9) = keto-D-fructose (MNXM1363863) + D-glucopyranose 1-phosphate (MNXM1364212)
Mass and charge balanced.
Compounds:
- sucrose (MNXM1104180; chebi:17992), C12H22O11, charge 0, SMILES OC[C@H]1O[C@@](CO)(O[C@H]2O[C@H](CO)[C@@H](O)[C@H](O)[C@H]2O)[C@@H](O)[C@@H]1O
- phosphate (MNXM9; chebi:43474), HO4P, charge -2, SMILES [H]OP(=O)([O-])[O-]
- keto-D-fructose (MNXM1363863; chebi:48095), C6H12O6, charge 0, SMILES O=C(CO)[C@@H](O)[C@H](O)[C@H](O)CO
- D-glucopyranose 1-phosphate (MNXM1364212; chebi:57629), C6H11O9P, charge -2, SMILES O=P([O-])([O-])OC1O[C@H](CO)[C@@H](O)[C@H](O)[C@H]1O

The same reaction in each source database:
- SABIO-RK: Phosphate + Sucrose = D-Glucose 1-phosphate + D-Fructose

Names: sucrose 6(F)-phosphate phosphorylase
EC numbers: 2.4.1.329 (sucrose 6(F)-phosphate phosphorylase)
Source identifiers: SABIO-RK 1148
MetaNetX MNXR172015
